Glutathione biosynthesis in Coxiella burnetii (strain RSA 493 / Nine Mile phase I)

Class: Sulfur metabolism

Sub-pathway: glutathione from L-cysteine and L-glutamate
Step 2 of 2: Glutathione synthetase, gene gshB (CBU_1875), UniProt Q83AL0, EC 6.3.2.3
  gamma-L-glutamyl-L-cysteine + glycine + ATP = glutathione + ADP + phosphate + H(+) [RHEA:13557]
  Cofactors: Mg(2+), Mn(2+)
  Evidence for the pathway: by sequence model
